sucrose degradation V (mammalian)

Organism: Homo sapiens
Source: HumanCyc 17.1

Reactions in order:
1. H2O + sucrose => α-D-glucose + β-D-fructofuranose (EC 3.2.1.48; 3.2.1.48-RXN)
   enzyme: sucrase, gene not recorded (protein sucrase isomaltase intestinal//sucrase//isomaltase)
   enzyme: sucrose α-glucosidase, encoded by SI; located in membrane; evidence: experimental, PMID 807575. Note: The sucrase/isomaltase gene (SI) encodes a single polypeptide that is proteolytically cleaved into two monomers that are subsequently tightly associatied to form a membrane attached complex catalyzing two distinct reactions. Purification of this complex from human intestine revealed that the associated complex exhibits very similar Km and pH activity curves to the dissociated monomers [PMID 807575]. While the N-terminus of the SI encoded protein (NtSI) exhibits a isomaltase activity, the C-terminus (CtSI) has sucrose α-glucosidase activity [PMID 20356844]. This unusual gene structure has evolved from a tandem duplication of an ancestral gene followed by a functional divergence of substrate specificity. Interestingly, the other dietary disaccharide α-glucosidase in humans is encoded by a similar gene structure--maltase-glucoamylase (MGAM) is the result of a duplication of the tandem duplication resulting in the SI gene. The structure of these genes is conserved in other ways, including the N-terminal domains containing the site of O-glycosylated linkage to the membrane, and a higher percentage of conserved aminio acids (~60% amino acid identity) between N- and C-termini of different genes than observed between the N- and C-termini of the same gene (~40%) [PMID 12547908]. Several congenital mutations of the SI gene have been characterized in humans leading to a sucrase-isomaltase deficiency, and malabsorption of sucrose. The resulting bacterial fermentation of sucrose results in an accumulation of hydrogen in the colon, diarrhea, abdominal pain and cramps [PMID 3807985]. Various mutations result in loss of function for several reasons, from failure of the enzyme complex to transit out of the endoplamic reticulium [PMID 14724820] through the golgi compartment [PMID 8609217] to the proper membrane location [PMID 11340066], and failure to attach to the membrane [PMID 10903344]. While a sucrose free diet will ameliorate the above conditions, problems exist for patient compliance. One approach has been to supply probiotic enzymes in the form of lyophilized yeast ( S. cerevisiae) after a sucrose challenge meal, which resulted in a reduction of symptoms in a small sample of children [PMID 3553946]. Conversely, inhibition of this enzyme is the focus of drug development programs as a means to control blood glucose levels; Acarbose, the most widely used α-glucosidase inhibitor on the market, is effective against α-amylase and sucrase [PMID 20356844]. Enzymatic studies have demonstrated that this enzyme can hydrolyze the disaccarhide maltose as well, but not longer oligosaccharides [PMID 7626234].
2. β-D-fructofuranose + ATP => ADP + H+ + fructose-1-phosphate (EC 2.7.1.3; KETOHEXOKINASE-RXN)
   enzyme: ketohexokinase, encoded by KHK; evidence: experimental, PMID 2996495. Note: Ketohexokinase is a cytosolic enzyme primarily active in the liver that catalyzes the ATP-dependent conversion of fructose to fructose-1-phosphate, as well as the phosphorylation of D-xylulose at higher concentrations [PMID 2996495]. The KHK gene encodes two splice variants with distinct tissue localization and physical properties resulting from differential usage of one of two highly similar exons (3A/3C). The human gene structure is conserved in mice and rats and results in either a highly active form found in liver, kidney, and small intestine (exon 3C containing, C isoform), or the lower activity form found in most other tissues (exon 3A containing, A isoform). There is also a developmental shift from fetal (3A) to adult (3C) exon usage [PMID 9799106, 19365088]. This enzyme initiates the metabolism of dietary fructose and genetic mutations have been shown to result in essential fructosuria--a benign condition which is one of the oldest known inborn errors of metabolism [PMID 7833921]. Human mutations have been identified which effect the two isoforms differently and may yield insights into the distinct functions [PMID 12941785]. The enzyme is Mg+2 dependent and forms a homodimer in solution [PMID 16640]. The crystal structure of the dimer revealed a monomer containing two distinct domains, a four-stranded β-sheet and an α/β-fold containing 9 β-strands flanked on both sides by 4 α-helices. The dimer interface is formed by the 4-stranded β-sheets lining up orthogonally to form a distorted barrel. The differentially spliced exon encodes 44 amino acids that span both domains and result in distinct confirmations around this hinge region containing the active site [PMID 19237742].
3. fructose-1-phosphate => dihydroxyacetone phosphate + D-glyceraldehyde (EC 4.1.2.13; RXN-8631)
   enzyme: fructose bisphosphate aldolase, encoded by ALDOA; evidence: experimental, PMID 2649152. Note: The human fructose bisphosphate aldolase A, B and C genes encode enzymes that catalyze the cleavage of fructose-1,6-bisphosphate into dihydroxyacetone phosphate and glyceraldehyde-3-phosphate in glycolysis, the condensation of dihydroxyacetone phosphate and glyceraldehyde-3-phosphate to fructose-1,6-bisphosphate in gluconeogenesis, and fructose-1-phosphate into dihydroxyacetone phosphate and glyceraldehyde in fructose metabolism [PMID 2649152]. The human enzymes, fructose-bisphosphate aldolase A, fructose-bisphosphate aldolase B and fructose-bisphosphate aldolase C are members of the type I aldolase family which utilize a reaction mechanism involving the formation of a covalent Shiff base intermediate between the sugar and enzyme [PMID 10504235]. The type II aldolases are more prevalent in prokaryotes and required cationic metal cofactors to complex with substrate in the active site. These enzymes have been studied as targets for interfering with glycolysis in Trypanosomes, as this is the only source of energy for this parasite when present in human blood [PMID 16632348, 19748525]. All three isomers are functional in the cytosol as homotetramers, but exhibit distinct developmental and tissue specific expression patterns; aldolase A is expressed in muscle and red blood cells, aldolase B in liver, kidney and small intestine, and aldolase C in brain, smooth muscle and neuronal tissue. These enzymes arose from a common ancestral gene; the family expanded by gene duplications, aldolase B diverged first with aldolase A being the most distantly related [PMID 3391172]. There is some indication that these enzymes can translocate to the nucleus as a likely regulatory mechanism to rapidly control cytosolic levels of hexose sugars [PMID 19081846]. Aldolase A (muscle aldolase) is expressed in muscle and erythrocytes and human mutations have been identified resulting in myopathy and hemolytic anemia [PMID 8598869]. This deficiency is well characterized and recognized as glycogen storage disease type 12 (OMIM: 611881). Aldolase A is highly abundant in muscle (comprising up to 5% of muscle protein) and mutations can result in a rare rhabdomyolytis causing degradation of the muscle and kidney failure [PMID 2825199].
   enzyme: fructose-1-phosphate aldolase, encoded by ALDOB; evidence: experimental, PMID 2649152. Note: The human fructose bisphosphate aldolase A, B and C genes encode enzymes that catalyze the cleavage of fructose-1,6-bisphosphate into dihydroxyacetone phosphate and glyceraldehyde-3-phosphate in glycolysis, the condensation of dihydroxyacetone phosphate and glyceraldehyde-3-phosphate to fructose-1,6-bisphosphate in gluconeogenesis, and fructose-1-phosphate into dihydroxyacetone phosphate and glyceraldehyde in fructose metabolism [PMID 2649152]. The human enzymes, fructose-bisphosphate aldolase A, fructose-bisphosphate aldolase B and fructose-bisphosphate aldolase C are members of the type I aldolase family which utilize a reaction mechanism involving the formation of a covalent Shiff base intermediate between the sugar and enzyme [PMID 10504235]. The type II aldolases are more prevalent in prokaryotes and required cationic metal cofactors to complex with substrate in the active site. These enzymes have been studied as targets for interfering with glycolysis in Trypanosomes, as this is the only source of energy for this parasite when present in human blood [PMID 16632348, 19748525]. All three isomers are functional in the cytosol as homotetramers, but exhibit distinct developmental and tissue specific expression patterns; aldolase A is expressed in muscle and red blood cells, aldolase B in liver, kidney and small intestine, and aldolase C in brain, smooth muscle and neuronal tissue. These enzymes arose from a common ancestral gene; the family expanded by gene duplications, aldolase B diverged first with aldolase A being the most distantly related [PMID 3391172]. There is some indication that these enzymes can translocate to the nucleus as a likely regulatory mechanism to rapidly control cytosolic levels of hexose sugars [PMID 19081846]. Aldolase B is primarily expressed in liver, kidney and small intestine where it catalyzes the cleavage of fructose-1,6-bisphosphate and fructose 1-phosphate equally well. Defects in the ALDOB gene cause heriditary fructose intolerance [PMID 3383242], which can be ameliorated by removing fructose from the post-weaning diet, by becomes life threatening if dietary restrictions are not adhered to immediately [PMID 20033295]. Later in life a dramatic aversion to sweets and fruit develops which oftens leads to a diagnosis.
   enzyme: fructose-bisphosphate aldolase, encoded by ALDOC; evidence: experimental, PMID 4982047. Note: The human fructose bisphosphate aldolase A, B and C genes encode enzymes that catalyze the cleavage of fructose-1,6-bisphosphate into dihydroxyacetone phosphate and glyceraldehyde-3-phosphate in glycolysis, the condensation of dihydroxyacetone phosphate and glyceraldehyde-3-phosphate to fructose-1,6-bisphosphate in gluconeogenesis, and fructose-1-phosphate into dihydroxyacetone phosphate and glyceraldehyde in fructose metabolism [PMID 2649152]. The human enzymes, fructose-bisphosphate aldolase A, fructose-bisphosphate aldolase B and fructose-bisphosphate aldolase C are members of the type I aldolase family which utilize a reaction mechanism involving the formation of a covalent Shiff base intermediate between the sugar and enzyme [PMID 10504235]. The type II aldolases are more prevalent in prokaryotes and required cationic metal cofactors to complex with substrate in the active site. These enzymes have been studied as targets for interfering with glycolysis in Trypanosomes, as this is the only source of energy for this parasite when present in human blood [PMID 16632348, 19748525]. All three isomers are functional in the cytosol as homotetramers, but exhibit distinct developmental and tissue specific expression patterns; aldolase A is expressed in muscle and red blood cells, aldolase B in liver, kidney and small intestine, and aldolase C in brain, smooth muscle and neuronal tissue. These enzymes arose from a common ancestral gene; the family expanded by gene duplications, aldolase B diverged first with aldolase A being the most distantly related [PMID 3391172]. There is some indication that these enzymes can translocate to the nucleus as a likely regulatory mechanism to rapidly control cytosolic levels of hexose sugars [PMID 19081846]. Aldolase C is 15 fold less efficient than aldolase B at cleavage of fructose 1-phosphate, equally efficient at cleavage of fructose-1,6-bisphosphate and 10 fold more efficient at the step of fructose-1,6-bisphosphate synthesis [PMID 4982047]. Aldolase C exhibits a developmentally regulated expression pattern and interaction with other proteins involved in neural development, which has led to the speculation that aldolase C may have a neuroprotective role [PMID 17510913].
4. ATP + D-glyceraldehyde => ADP + H+ + D-glyceraldehyde 3-phosphate (EC 2.7.1.28; TRIOKINASE-RXN)
   no enzyme is linked to this step in the database
5. dihydroxyacetone phosphate <=> D-glyceraldehyde 3-phosphate (EC 5.3.1.1; TRIOSEPISOMERIZATION-RXN)
   enzyme: triosephosphate isomerase, encoded by TPI1; evidence: experimental, PMID 999838. Note: Triosephosphate isomerase 1 (TPI1) is a housekeeping enzyme expressed in all tissues which rapidly maintains equilibrium levels of triosephosphates by catalyzing the interconversion of dihydroxyacetone phosphate and glyceraldehyde-3-phosphate [PMID 2925688][PMID 2579079]. This is a critical enzyme in glycolysis, gluconeogenesis and the degradation of sucrose or fructose [PMID 999838]. Mutations in TPI1 are the cause of triosephosphate isomerase deficiency and lead to hemolytic anemia, neuromuscular disorders, cardiomyopathy, neurodegeneration and death of homozygous individuals within the first five years [PMID 14242501]. This represents the most severe genetic defect of glycolysis and many human mutations have been characterized (OMIM:190450). This cytosolic enzyme is active as a homodimer; the monomer is inactive and the most prevalent human mutations result in failure of the dimer to remain associated due to mutations encoding changes to amino acids at the dimer interface [PMID 18562316]. While no treatment for TPI1 deficiency currently exists, a single patient study using enzyme replacement therapy demonstrated a reduction in hemolysis with a very short half-life (<24hrs) [PMID 10209987]. It has been postulated that the neurodegenerative effects of homozygous mutations are due to a progressive protein misfolding disease [PMID 12023819]. Proteomic analysis of nitrosylated proteins in Alzheimer's disease brains identified triosephosphate isomerase 1 as a target of increased tyrosine nitrosylation [PMID 12787059]. In vitro studies have shown that amyloid β-peptide induced nitro-oxidative damage increases nitrosylation of TIP and that this protein modification leads to β-sheet aggregates and induces tau paired helical filament formation [PMID 19251756].
   follows step 3
6. α-D-glucose <=> β-D-glucose (EC 5.1.3.3; ALDOSE-1-EPIMERASE-RXN)
   enzyme: aldose 1-epimerase, encoded by GALM; evidence: experimental, PMID 12753898. Note: This enzyme catalyzes the interconversion of the α- and β-antomers of hexose sugars such as glucose and galactose, and is essential for normal carbohydrate metabolism and production of complex oligosaccharides. This cytosolic protein exhibits widespread expression in humans and when expressed in and purified from bacteria has been shown to exhibit a preference for galactose over glucose. [PMID 12753898]. The crystal structure has been solved and reveals a complex array of 29 β-strands, 25 classical reverse turns and 2 short α-helices [PMID 15026423]. mRNA expression has been shown to be regulated by retinoic acid in human myeloid cells in culture, which may be important in differentiation of energy utilization or synthesis of glycoproteins [PMID 18052213].
   follows step 1

Genes (8): SI, KHK, ALDOA, ALDOB, ALDOC, TPI1, GALM, TKFC

Identifier: PWY66-373
Pathway class: Sucrose Degradation
Evidence: computational, experimental
References: PMID 807575

Summary:
Sucrose (table sugar) is an important dietary nutrient both as an energy storage molecule and by providing an aesthetic component to food, sweetness. Sucrose is widely produced by plants and when ingested by humans is degraded in the small intestine by the sucrase component of a bifunctional enzyme attached to the lumenal membrane of enterocytes [PMID 807575]. This bi-functional enzyme (sucrase/isomaltase) is encoded by the SI gene, which produces a single polypeptide that is proteolytically cleaved into two monomers which maintain a very stable heterodimeric configuration. Glucose, as a metabolite of starch or sucrose degradation, is taken up into small intestine enterocytes by the Na+/glucose cotransporter (SGLT1) expressed on the lumenal membrane [PMID 12885248]. Human mutations in the SGLT1 gene have been shown to cause Glucose-Galactose Malabsorption (GGM) resulting in neonatal onset of diarrhea leading to death unless glucose and galactose are removed from the diet [PMID 8563765]. Fructose is another common sweetener that is degraded by this pathway as well. Fructose, as metabolite of sucrose degradation or as dietary nutrient, is absorbed by the GLUT5 transporter on the brush border membrane of enterocytes of the small intestine [PMID 1550217]. The efflux transporter, GLUT2, resides in the basolateral membrane of intestinal cells and transports fructose into the bloodstream [PMID 8457197], where it is carried throughout the body and metabolized by three closely related, tissue-specific enzymes. Fructose has been used for intravenous feeding to trauma victims in hospitals, but very high plasma levels carry risks of lactic acidosis and are detrimental to the liver so this procedure is generally avoided.
